Category: mitochondrion intermembrane space
Organism: Homo sapiens
Source: Ramilowski location, location

Members (21):
1. AIFM1, AK2, ARL2, ARL2BP, BLOC1S1, CEP89, CHCHD4, CPOX, CYCS, GFER, GOLPH3, HTRA2, NDUFA8, NDUFB7, NME4, OPA1, PNPT1, SIRT5, STOML2, SUOX, THEM4